Curated chemical-gene interactions, Comparative Toxicogenomics Database
Organism: Rattus norvegicus

Effects on cell and tissue processes:
- [methylmercuric chloride affects lipid metabolic process] which results in decreased abundance of the compound, in Feces (PMID 31918252)

Compound: methyl 9,10-12,3-diepoxystearate (MeSH C039254)
